Organism: Pseudotsuga menziesii (Douglas-fir) (Abies menziesii)

Member: Probable cinnamyl alcohol dehydrogenase 1, UniProt P85913, EC 1.1.1.195
  (E)-cinnamaldehyde + NADPH + H(+) => (E)-cinnamyl alcohol + NADP(+) [RHEA:10392]
  (E)-coniferaldehyde + NADPH + H(+) => (E)-coniferol + NADP(+) [RHEA:22444]
  (E)-sinapaldehyde + NADPH + H(+) => (E)-sinapyl alcohol + NADP(+) [RHEA:45704]
  (E)-4-coumaraldehyde + NADPH + H(+) => (E)-4-coumaroyl alcohol + NADP(+) [RHEA:45724]
  (E)-caffeyl aldehyde + NADPH + H(+) => (E)-caffeyl alcohol + NADP(+) [RHEA:45728]
  Cofactors: Zn(2+)
  Evidence for the pathway: by similarity
Member: Probable cinnamyl alcohol dehydrogenase 2, UniProt P85916, EC 1.1.1.195
  (E)-cinnamaldehyde + NADPH + H(+) => (E)-cinnamyl alcohol + NADP(+) [RHEA:10392]
  (E)-coniferaldehyde + NADPH + H(+) => (E)-coniferol + NADP(+) [RHEA:22444]
  (E)-sinapaldehyde + NADPH + H(+) => (E)-sinapyl alcohol + NADP(+) [RHEA:45704]
  (E)-4-coumaraldehyde + NADPH + H(+) => (E)-4-coumaroyl alcohol + NADP(+) [RHEA:45724]
  (E)-caffeyl aldehyde + NADPH + H(+) => (E)-caffeyl alcohol + NADP(+) [RHEA:45728]
  Cofactors: Zn(2+)
  Evidence for the pathway: by similarity

Pathway: phenylpropanoid biosynthesis (aromatic compound metabolism) in Pseudotsuga menziesii (Douglas-fir) (Abies menziesii).
